GDP-alpha-D-mannose biosynthesis in Babesia bovis

Class: Nucleotide-sugar biosynthesis

Sub-pathway: alpha-D-mannose 1-phosphate from D-fructose 6-phosphate
Step 2 of 2: Phosphomannomutase, gene PMM, UniProt O43976, EC 5.4.2.8
  alpha-D-mannose 1-phosphate = D-mannose 6-phosphate [RHEA:11140]
  Location: Cytoplasm
  Function: Involved in the synthesis of the GDP-mannose and dolichol-phosphate-mannose required for a number of critical mannosyl transfer reactions.
